Pathway figure: Canonical activation of the ATR-CHK1 signaling pathway
Paper: Exploiting Replication Stress as a Novel Therapeutic Intervention. Jeffrey C. Martin, et al. Mol Cancer Res. ;19(2):192-206. PMC7864862, F1
Candidate Homo sapiens genes, from OCR of the figure and alias matching: MCM5, MCM2, PRL, MCM3, MCM4, MCM6, ATR

Caption: In its simplest form, the ATR-CHK1 pathway consists of three main steps. The first is the generation of ssDNA gap between the MCM2–7 helicase complex and the DNA polymerase. The generation of ssDNA gap can occur on either leading or lagging strand but most often occurs on the leading strand due to the discontinuous nature of lagging strand synthesis. Then, the ssDNA is recognized and bound by the heterotrimer RPA complex which is the substrate that facilitates the binding of the ATR-interacting protein, ATRIP. ATRIP binding catalyzes the recruitment of the ATR kinase to the site of the stalled fork. ATR binding to chromatin facilitates the activation of its kinase activity. Active ATR phosphorylates several substrates including RPA2, ATR itself and, most importantly, CHK1 kinase. Once phosphorylated by ATR, CHK1 disperses throughout the nucleus, amplifying the signaling cascade. The four main objectives of this pathway are to inhibit the progression of the cell cycle, halt the firing of any late-firing replication origins, promote the initiation of replication from local dormant origins, contributing to various DNA repair pathways, while stabilizing and allowing for the restart of the stalled replication fork.
